SK-7041
Homo sapiens, Comparative Toxicogenomics Database, MeSH C497103

SK-7041 results in decreased expression of protein:
- BCL2L1, CCNB1, MCL1 (PMID 16009488)

SK-7041 results in increased expression of protein:
- CCND2, CDKN1A (PMID 16009488)

SK-7041 results in increased acetylation of protein:
- H4C16 (PMID 16009488)

Interactions in context:
- SK-7041 results in increased cleavage of and results in increased activity of CASP3 protein (PMID 16009488)
